Kinetic measurements of one enzymatic reaction
Bacillus pumilus: manganese oxidase (EC 1.16.3.3), cotA (I3XLC2). Source: CotA, a multicopper oxidase from Bacillus pumilus WH4, exhibits manganese-oxidase activity (PMID 23577125).
  - forward direction; cofactor Cu2+; rate law Michaelis-Menten; recombinant; pH 8, 37 °C; concentration(unknown compound) 1.55e-07 M, Vmax 5.017e-08 ± 3.5e-09 M s^-1, concentration(Cu2+) 0.0008 M, concentration(Mn2+) 0.0025 to 0.05 M, Km(Mn2+) 0.01485 ± 0.00117 M, kcat 0.32 ± 0.02 s^-1
Bacillus sp.: manganese oxidase (EC 1.16.3.3), A0A1L2YVJ3. Source: A non-blue laccase of Bacillus sp. GZB displays manganese-oxidase activity: A study of laccase characterization, Mn(II) oxidation and prediction of Mn(II) oxidation mechanism (PMID 32443277).
  - forward direction; cofactor Cu2+; rate law Michaelis-Menten; recombinant; pH 8, 37 °C; kcat 19.14 s^-1, concentration(Mn2+) 0.0025 to 0.025 M, concentration(Cu2+) 0.0006 M, Vmax 1.033e-05 M s^-1, Km(Mn2+) 0.03528 M
Escherichia coli: manganese oxidase (EC 1.16.3.3), cueO (P36649). Source: Catalytic oxidation of manganese(II) by multicopper oxidase CueO and characterization of the biogenic Mn oxide (PMID 24699422).
  - forward direction; cofactor Cu2+; rate law Michaelis-Menten; recombinant; pH 8, 37 °C; Km(Mn2+) 0.01733 ± 0.00363 M, concentration(Cu2+) 0.001 M, kcat 2.09 ± 0.2 s^-1, concentration(Mn2+) 0 to 0.035 M, concentration(unknown compound) 7.46e-08 M, Vmax 1.555e-07 M s^-1

Reaction: H2O + O2 + Mn2+ <-> H+ + Manganese dioxide (SABIO-RK)